MIBiG BGC0002069: styrolide A, styrolide B

Organism: Pseudomonas fluorescens (NCBI taxon 294)
Biosynthetic class: other, aminocoumarin
Locus: VCNJ01000015.1, positions 26882-37505. Evidence linking the locus to the compound: Heterologous expression; Knock-out studies; Gene expression correlated with compound production
Annotation: completeness complete, quality questionable.

Compounds
styrolide A: C13H12O3, 216.0800 Da; SMILES C[C@@H]1C=C(/C=C/C2=CC=C(O)C=C2)C(=O)O1; structure evidence: NMR; Mass spectrometry; Total synthesis; database ids npatlas:NPA028534
styrolide B: C13H10O3, 214.0600 Da; SMILES C=C1C=C(/C=C/C2=CC=C(O)C=C2)C(=O)O1; structure evidence: NMR; Mass spectrometry; database ids npatlas:NPA028535

The styrolide BGC spans locus 1-9. However, stoR (locus 10, the single gene on another contig, not located in the proximity of the BGC) was identified through protein homology search based on acaR. The acaterin cluster aca will also be submitted to MIBiG. Due to high reactivity of styrolide B, styrolide A forms also upon heterologous expression of stoA-stoI, without stoR (and also in the respective stoR gene deletion mutant). Since formation of the styrolide A-related acaterin requires acaR, we wish to include the homologous enzyme stoR (84% seq. identity) for the styrolide BGC entry, since it is plausible that this gene product contributes to the formation of the final product of the pathway, styrolide A. \nGene deletion mutants verified essential genes stoB, C, D, E and G. Compound production in the heterologous host using the essential set of genes was not possible. Instead, stoA-stoI was required for compound production in the heterologous host. We hypothesize that the native producer holds alternative pathways/enzymes to compensate for gene deletions of stoA, stoF, stoH, and stoI, thus allowing compound production in these gene deletion mutants.

Genes, in cluster order
stoA (FGA82_11240, TMU80018.1; 1216 aa, + strand): indolepyruvate ferredoxin oxidoreductase family protein. role: precursor biosynthesis (shown by other in vivo study)
stoB (FGA82_11245, TMU80019.1; 354 aa, + strand): A-factor biosynthesis protein. role: scaffold biosynthesis (shown by knock-out; other in vivo study)
stoC (FGA82_11250, TMU80020.1; 393 aa, + strand): NADH:flavin oxidoreductase. role: tailoring (shown by knock-out; other in vivo study)
stoD (FGA82_11255, TMU80021.1; 257 aa, + strand): SDR family oxidoreductase. role: scaffold biosynthesis (shown by knock-out; other in vivo study); domain order PKS_KR
stoE (FGA82_11260, TMU80022.1; 272 aa, + strand): SDR family NAD(P)-dependent oxidoreductase. role: tailoring (shown by knock-out; other in vivo study)
stoF (FGA82_11265, TMU80023.1; 104 aa, + strand): hypothetical protein
stoG (FGA82_11270, TMU80024.1; 451 aa, + strand): long-chain fatty acid--CoA ligase. role: precursor biosynthesis (shown by knock-out; other in vivo study); domain order AMP-binding
stoH (FGA82_11275, TMU80025.1; 80 aa, + strand): acyl carrier protein. role: precursor biosynthesis (shown by other in vivo study)
stoI (FGA82_11280, TMU80026.1; 357 aa, + strand): ketoacyl-ACP synthase III. role: precursor biosynthesis (shown by other in vivo study); domains fabH

References: PMID 31880848